Organisms with evidence: Sphingobium sp. SYK-6, Sphingomonas paucimobilis
Source: MetaCyc
The source copy stores no step order; order and directions below are inferred from shared metabolites.

Reaction steps:
1. (-)-dehydrodiconiferyl alcohol + NAD+ => (-)-dehydrodiconiferyl aldehyde + NADH + H+ (EC 1.1.1.-)
   enzyme: dehydrodiconiferyl alcohol dehydrogenase [Sphingobium sp. SYK-6], encoded by SLG_05620 (G2ILH4); cofactors: pyrroloquinoline quinone
2. (-)-dehydrodiconiferyl aldehyde + NAD+ + H2O => (-)-dehydrodiconiferyl acid + NADH + 2 H+ (EC 1.2.1.29)
   enzyme: (-)-dehydrodiconiferyl aldehyde dehydrogenase [Sphingobium sp. SYK-6], encoded by bzaA (G2IKR4)
3. (-)-dehydrodiconiferyl acid + an electron-transfer quinone => (-)-dehydrodiconiferyl acid aldehyde + an electron-transfer quinol
   enzyme: (-)-dehydrodiconiferyl acid dehydrogenase [Sphingobium sp. SYK-6], encoded by phcD (G2INY6); cofactors: FAD
4. (-)-dehydrodiconiferyl acid aldehyde + H2O <=> (-)-dehydrodiconiferyl acid aldehyde gem-diol (spontaneous)
5. (-)-dehydrodiconiferyl acid aldehyde gem-diol + an electron-transfer quinone => (-)-dehydrodiconiferyl acid carboxylate + an electron-transfer quinol + H+
   enzyme: (-)-dehydrodiconiferyl acid aldehyde hydroxylase [Sphingobium sp. SYK-6], encoded by phcD (G2INY6); cofactors: FAD
6. (-)-dehydrodiconiferyl acid carboxylate + H+ => 4,2'-dihydroxy-3,3'-dimethoxy-5'-(2''-carboxyvinyl)stilbene + CO2 (EC 4.1.1.-)
   no enzyme is linked to this step in the database
7. 4,2'-dihydroxy-3,3'-dimethoxy-5'-(2''-carboxyvinyl)stilbene + oxygen => 5-formylferulate + vanillin (EC 1.13.11.-)
   enzyme: 4,2'-dihydroxy-3,3'-dimethoxy-5'-(2''-carboxyvinyl)stilbene dioxygenase [Sphingomonas paucimobilis], encoded by isdB2 (Q52008), isdB1 (Q53353)

Genes (5): SLG_05620, bzaA, phcD, isdB2, isdB1

The pathway described above is: (-)-dehydrodiconiferyl alcohol degradation

Identifier: PWY-7557
Pathway class: Aromatic Compound Degradation
Expected taxonomic range: Bacteria
